Fcgr2b (MGI:MGI:95499)
GO-CAM causal activity model. Organism: Mus musculus.

Annotated activities:
- Fcgr2b has IgG binding [PMID 9551950]
- Fcgr2b acts causally upstream of or within defense response [PMID 11994421]
- Fcgr2b acts causally upstream of or within cellular response to molecule of bacterial origin (occurs in B cell; input Staphylococcus aureus) [PMID 12385742]
- Fcgr2b acts causally upstream of or within positive regulation of phagocytosis [PMID 8769481]
- Fcgr2b acts causally upstream of or within negative regulation of type I hypersensitivity [PMID 8552190]
- Fcgr2b acts causally upstream of or within negative regulation of immune response [PMID 11994421]
- Fcgr2b acts causally upstream of or within negative regulation of inflammatory response to antigenic stimulus [PMID 16492738]
- Fcgr2b acts causally upstream of or within cell surface receptor signaling pathway [PMID 8552190]
- Fcgr2b acts causally upstream of or within negative regulation of immunoglobulin production [PMID 12385742]
- Fcgr2b acts causally upstream of or within negative regulation of B cell proliferation [PMID 12385742, PMID 8552190]
- Fcgr2b acts causally upstream of or within negative regulation of acute inflammatory response to antigenic stimulus [PMID 12385742]
- Fcgr2b acts causally upstream of or within negative regulation of interleukin-10 production [PMID 12385742]
- Fcgr2b acts causally upstream of or within negative regulation of phagocytosis [PMID 12385742]
- Fcgr2b acts causally upstream of or within response to bacterium (input Staphylococcus aureus) [PMID 12385742]
- Fcgr2b acts causally upstream of or within antigen processing and presentation of exogenous peptide antigen via MHC class II [PMID 14643301]
- Fcgr2b acts causally upstream of or within phagocytosis, engulfment [PMID 8769481]
- Fcgr2b acts causally upstream of or within negative regulation of humoral immune response mediated by circulating immunoglobulin [PMID 12385742]
- Fcgr2b acts causally upstream of or within not mast cell activation [PMID 8769481]
- Fcgr2b acts causally upstream of or within immunoglobulin mediated immune response [PMID 10395649]
- Fcgr2b has protein binding; input Inpp5d [PMID 12893283]
Other statements:
- Fcgr2b (located in external side of plasma membrane) [PMID 8769481]
- Fcgr2b (located in membrane) [PMID 8552190]
- Fcgr2b (located in plasma membrane) [PMID 8552190]